Organism: Geobacter sulfurreducens (strain ATCC 51573 / DSM 12127 / PCA)

Member: tRNA (guanine-N(7)-)-methyltransferase, gene trmB (GSU0521), UniProt Q74FT5, EC 2.1.1.33
  guanosine(46) in tRNA + S-adenosyl-L-methionine = N(7)-methylguanosine(46) in tRNA + S-adenosyl-L-homocysteine [RHEA:42708]
  Evidence for the pathway: by sequence model

Pathway: N(7)-methylguanine-tRNA biosynthesis (trna modification) in Geobacter sulfurreducens (strain ATCC 51573 / DSM 12127 / PCA).
